Organism: Nitrosomonas europaea (strain ATCC 19718 / CIP 103999 / KCTC 2705 / NBRC 14298)

Sub-pathway: hydrogen sulfide from sulfite (NADPH route)
Step 1 of 1: Sulfite reductase [NADPH] hemoprotein beta-component, gene cysI (NE0852), UniProt Q82W45, EC 1.8.1.2
  hydrogen sulfide + 3 NADP(+) + 3 H2O = sulfite + 3 NADPH + 4 H(+) [RHEA:13801]
  Cofactors: siroheme, [4Fe-4S] cluster
  Evidence for the pathway: by sequence model

Pathway: hydrogen sulfide biosynthesis (sulfur metabolism) in Nitrosomonas europaea (strain ATCC 19718 / CIP 103999 / KCTC 2705 / NBRC 14298).
